MNXR165775: 1,3-beta-oligoglucan phosphorylase

Reaction: [(1->3)-beta-D-glucosyl](n) (MNXM1088790) + phosphate (MNXM9) = [(1->3)-beta-D-glucosyl](n-1) (MNXM1088891) + alpha-D-glucose 1-phosphate (MNXM1364214)
Not balanced or not checked.
EC numbers: 2.4.1.30 (1,3-beta-oligoglucan phosphorylase); 2.4.1.97 (1,3-beta-D-glucan phosphorylase)

The same reaction in each source database:
- Rhea 16041: [(1->3)-beta-D-glucosyl](n) + phosphate = [(1->3)-beta-D-glucosyl](n-1) + alpha-D-glucose 1-phosphate
